Automatic matches of the figure's words to Homo sapiens gene names (unchecked): GTF2H1, SQSTM1, KHDRBS1, NUP62, DCTN4, PRKAA1, PRKAA2, PRKAB1, PRKAB2, PRKAG1, PRKAG2, PRKAG3, PPARA, PPARD, PPARG

Caption: Model of the AMPK/PPARδ pathway inhibits tumor growth. Activated AMPK induced PPARδ-S50 phosphorylation, leading to accumulation of misfolded PPARδ and inhibition of PPARδ transcription activity and subsequently decreased cancer cell metabolism and tumor growth. AMPK, 5′AMP-activated protein kinase; PPARδ, peroxisome proliferator–activated receptor δ.
Paper: AMPK phosphorylates PPARδ to mediate its stabilization, inhibit glucose and glutamine uptake and colon tumor growth. Jiajun Ding, et al. J Biol Chem. 2021 Sep;297(3):100954. PMC8397901, F7
Pathway figure: AMPK phosphorylates PPARD to mediate its stabilization, inhibit glucose and glutamine uptake and colon tumor growth
